Regulon: HexR2 regulon
Species: Marinobacter aqueolei
Database: RegPrecise 3
Biological process: Central carbohydrate metabolism
Effector: 2-keto-3-deoxy-6-phosphogluconate
Regulator family: RpiR
Regulator locus tag: Maqu_1835
Regulog: HexR2 - Oceanospirillales/Alteromonadales
Regulator type: Transcription factor
Regulation mode: repressor (activator)
Size: 8 genes in 4 operons
Method: comparative genomics reconstruction; positions are relative to the first gene's start codon

Regulated operons:
- hexR. Site: GTAGTAGTTTTA at -156 (score -0.8). Genes: hexR (Maqu_1835): Central carbohydrate metabolism transcription regulator HexR, RpiR family.
- zwf-pgl-eda. Site: TAAAACTACTAC at -63 (score 5.1). Genes: zwf (Maqu_1834): Glucose-6-phosphate 1-dehydrogenase (EC 1.1.1.49); pgl (Maqu_1833): 6-phosphogluconolactonase (EC 3.1.1.31), eukaryotic type; eda (Maqu_1832): 4-Hydroxy-2-oxoglutarate aldolase (EC 4.1.3.16) / 2-dehydro-3-deoxyphosphogluconate aldolase (EC 4.1.2.14).
- edd-glk-Maqu_1828. Site: GTAGTAAAGTTA at -112 (score -0). Genes: edd (Maqu_1830): Phosphogluconate dehydratase (EC 4.2.1.12); glk (Maqu_1829): Glucokinase (EC 2.7.1.2); Maqu_1828: Hypothetical protein VC0266 (sugar utilization related?).
- pykA. Site: TAACTTTACTAC at -175 (score 5.1). Genes: pykA (Maqu_1831): Pyruvate kinase (EC 2.7.1.40).
